A lipid-related gene of Drosophila melanogaster (LIPID MAPS Proteome Database).

Similarity: Contains START domain. {ECO:0000256 SAAS:SAAS00099177}.
GO function: lipid binding (IEA)
Domains: MENTAL domain; START-like domain; START_lipid-bd_dom; Steroidogenic acute regulatory protein-like

Name of this entry: Start1, CG3522 gene product from transcript CG3522-RB (Drosophila melanogaster).